Pathway figure: Changes in mucosa branched N-glycosylation impacts gut microbial balance, leading to an intestinal inflammatory response
Paper: Alterations in mucosa branched N-glycans lead to dysbiosis and downregulation of ILC3: a key driver of intestinal inflammation. Cláudia S. Rodrigues, et al. Gut Microbes. 2025 Feb 7;17(1). PMC11810091, F7
Text mining of the figure suggests these Homo sapiens genes: MGAT5, FUT2, NOD2

Caption: Changes in mucosa branched N-glycosylation impacts gut microbial balance, leading to an intestinal inflammatory response. In a healthy gut glycocalyx, epithelial branched N-glycans sustain commensal gut microbiota composition, contributing to the integrity of the epithelial barrier. ILC3 subsets, including LTi-like ILC3 and CCR6−NCR−ILC3, promote gut homeostasis through IL-22 release. Short-chain fatty acids (SCFAs) produced by commensal microbiota regulate mucosal homeostasis through activation of Gpr43/Gp109a signaling pathways or entering cells through Mct1 and Smct1 transport. Intestinal epithelial fucosylation (via Fut2 expression) and microbiota recognition (through Nod2 expression) also support the symbiotic relationship between microbes and the intestinal immune system in homeostasis. During health to intestinal inflammation transition, there is an altered host glycome profile, characterized by a deficiency in the mucosa expression of complex branched N-glycans and exposure of mannose-enriched glycans, perturbing mucosal integrity. This imbalanced glycoenvironment leads to a dysbiotic gut microbiota and deficient SCFAs release. Signaling and transport of SCFAs is also impaired. Concomitantly, this mucosa glycan switch hampers a protective immune response, through decreased frequency of ILC3 subsets, reduction in homeostatic cytokines (IL-22 and IL-10) and downregulation of Nod2 and Fut2 expression in the intestinal mucosa. An ILC3-ILC1 plasticity occurs imposed by the mucosa glycosylation alteration, leading to a pathogenic ILC1 proinflammatory phenotype, with increased TNFα and IL-6 production and expression of inhibitory IL-22 binding protein, which has the ability to block IL-22. The frequency of dendritic cells (DCs) is also increased upon deficiency in Mgat5-mediated branched N-glycans. Taken together, this results in a pro-inflammatory environment in the gut and a consequent shift from health to inflammation. Prophylactic supplementation with GlcNAc, a key metabolite in the hexosamine biosynthetic pathway, restores the expression of the protective ILC3-IL-22 module, suppressing health to intestinal inflammation transition. This ultimately highlights the beneficial impact of mucosa glycosylation remodeling through nutritional intervention in order to promote intestinal homeostasis
